# dipeptidyl-peptidase 8
KEGG ortholog K08655
Symbol: DPP8
EC: 3.4.14.5

Functional classification
KEGG Orthology (KO) > Brite Hierarchies > Protein families: metabolism > Peptidases and inhibitors
Enzymes > 3. Hydrolases > 3.4  Acting on peptide bonds (peptidases) > 3.4.14  Dipeptidyl-peptidases and tripeptidyl-peptidases > 3.4.14.5  dipeptidyl-peptidase IV
Peptidases and inhibitors > Serine peptidases > Family S9: prolyl oligopeptidase family

Genes in model organisms
Homo sapiens (human): DPP8
Mus musculus (house mouse): Dpp8
Rattus norvegicus (rat): Dpp8

References
Abbott CA et al. Cloning, expression and chromosomal localization of a novel human dipeptidyl peptidase (DPP) IV homolog, DPP8. Eur J Biochem 267:6140-50 (2000) doi:10.1046/j.1432-1327.2000.01617.x
